# Chloride channel protein 5 (gene clcn5, UniProt Q68V31, BMDBP01838)

Organism: Bos taurus
Type: enzyme
General function: Inorganic ion transport and metabolism

## Associated metabolites
Chlorine